Pathway figure: `G protein-dependent' signal control from intracellular membranes
Paper: GPCR signaling along the endocytic pathway. Roshanak Irannejad, et al. Curr Opin Cell Biol. ;27:109-116. PMC4968408, Figure 3
Candidate Homo sapiens genes, from OCR of the figure and alias matching: GNAO1, GNAT1, GNA15, GNAZ, GPER1, GNAQ, GNAT2, ADRB2, GNAI3, GPR143, GNA11, TG, TSHR, GNAT3, PTHLH, GNAL, GNAI2, GNAS, GNAI1, GNA14, DRD1

Caption: `G protein-dependent' signal control from intracellular membranes. Individual examples are discussed in the text.
